Reaction: 2-oxoglutarate + Protein histidine + O2 = CO2 + a [protein]-(3S)-3-hydroxy-L-histidine + succinate
Not balanced or not checked.
Compounds:
- 2-oxoglutarate (MNXM1368744; chebi:16810), C5H4O5, charge -2, SMILES O=C([O-])CCC(=O)C(=O)[O-]
- Protein histidine (MNXM3704; keggC:C00615), C7H8N4O2*2, charge 0, SMILES [*]NC(=O)[C@H](CC1=CNC=N1)NC([*])=O
- O2 (MNXM735438; chebi:15379), O2, charge 0, SMILES O=O
- CO2 (MNXM13; chebi:16526), CO2, charge 0, SMILES O=C=O
- a [protein]-(3S)-3-hydroxy-L-histidine (MNXM1563075; metacycM:Protein-S3-hydroxy-L-histidine), C6H7N3O2*2, charge 0, SMILES [*]N[C@H](C([*])=O)[C@H](O)C1=CNC=N1
- succinate (MNXM25; chebi:30031), C4H4O4, charge -2, SMILES O=C([O-])CCC(=O)[O-]

The same reaction in each source database:
- MetaCyc: 2-oxoglutarate + a [protein]-L-histidine + dioxygen => a [protein]-(3S)-3-hydroxy-L-histidine + CO2 + succinate

Names: protein-L-histidine (3S)-3-hydroxylase
EC numbers: 1.14.11.79 (protein-L-histidine (3S)-3-hydroxylase)
Source identifiers: MetaCyc RXN-22839
MetaNetX MNXR199576
